MNXR120380: nicotinate D-ribonucleotide:phenol phospho-D-ribosyltransferase

Reaction: nicotinate beta-D-ribonucleotide (MNXM1108016) + 4-methylphenol (MNXM828) = 4-methylphenyl ribotide phosphate (MNXM166417) + H(+) (MNXM1) + nicotinate (MNXM274)
Mass and charge balanced.
Compounds:
- nicotinate beta-D-ribonucleotide (MNXM1108016; chebi:57502), C11H12NO9P, charge -2, SMILES O=C([O-])C1=CC=C[N+]([C@@H]2O[C@H](COP(=O)([O-])[O-])[C@@H](O)[C@H]2O)=C1
- 4-methylphenol (MNXM828; chebi:17847), C7H8O, charge 0, SMILES CC1=CC=C(O)C=C1
- 4-methylphenyl ribotide phosphate (MNXM166417; metacycM:CPD-18105), C12H15O8P, charge -2, SMILES CC1=CC=C(O[C@H]2O[C@H](COP(=O)([O-])[O-])[C@@H](O)[C@H]2O)C=C1
- H(+) (MNXM1; mnx:PROTON), H, charge 1, SMILES [H+]
- nicotinate (MNXM274; chebi:32544), C6H4NO2, charge -1, SMILES O=C([O-])C1=CN=CC=C1
EC numbers: 2.4.2.55 (nicotinate D-ribonucleotide:phenol phospho-D-ribosyltransferase)

The same reaction in each source database:
- MetaCyc RXN-16790: beta-nicotinate D-ribonucleotide + 4-methylphenol => nicotinate + 4-methylphenyl ribotide phosphate + H+
- ModelSEED rxn44689: Nicotinate ribonucleotide + p-Cresol = H+ + Niacin + 4-methylphenyl 5-phospho-alpha-D-ribofuranoside
